Cardiac mitochondrion model: Cofactor and Prosthetic Group Biosynthesis
Organism: Homo sapiens
7 reactions.
The model file names no subsystems; reactions are grouped by the subsystem or pathway that their identifiers have in BiGG, VMH, KEGG or MetaCyc, so a group may be only a fragment of its pathway.

1. Gamma-glutamylcysteine synthetase, EC 6.3.2.2
   ATP C10H12N5O13P3 + cys-L(c) + glu-L(c) → ADP C10H12N5O10P2 + Gamma-L-Glutamyl-L-cysteine + H+ + Phosphate  (cytosol)

2. Glutathione synthetase, EC 6.3.2.3
   ATP C10H12N5O13P3 + Gamma-L-Glutamyl-L-cysteine + Glycine → ADP C10H12N5O10P2 + Reduced glutathione + H+ + Phosphate  (cytosol)

3. Porphobilinogen synthase, EC 4.2.1.24
   2 5-Amino-4-oxopentanoate → H+ + 2 H2O + Porphobilinogen  (cytosol)

4. Hydroxymethylbilane synthase, EC 2.5.1.61, 4.3.1.8
   H2O + 4 Porphobilinogen → Hydroxymethylbilane + 4 Ammonium  (cytosol)

5. Uroporphyrinogen-III synthase, EC 4.2.1.75
   Hydroxymethylbilane → H2O + Uroporphyrinogen III  (cytosol)

6. Uroporphyrinogen decarboxylase (uroporphyrinogen III), EC 4.1.1.37
   4 H+ + Uroporphyrinogen III → 4 CO2 + Coproporphyrinogen III  (cytosol)

7. Coproporphyrinogen oxidase (O2 required), EC 1.3.3.3
   Coproporphyrinogen III + 2 H+ + O2 → 2 CO2 + 2 H2O + Protoporphyrinogen IX  (cytosol)